Primaquine
Rattus norvegicus, Comparative Toxicogenomics Database, MeSH D011319

Primaquine results in increased activity of protein:
- Ahr (PMID 11259546)

Primaquine results in decreased degradation of protein:
- Cyp1a1 (PMID 11259546)

Primaquine results in increased expression of mRNA:
- Cyp1a1 (PMID 11259546)

Primaquine results in increased expression of protein:
- Cyp1a1 (PMID 11259546)

Interactions in context:
- AHR protein promotes the reaction [Primaquine results in increased expression of CYP1A1 protein] (PMID 14742684)
- Primaquine binds to and results in increased activity of AHR protein (PMID 14742684)
- Primaquine inhibits the reaction [Tetrachlorodibenzodioxin binds to AHR protein] (PMID 14742684)
- [Primaquine results in increased activity of AHR protein] which results in increased expression of CYP1A1 mRNA (PMID 11259546)
- Primaquine inhibits the reaction [Cyclic AMP affects the localization of and results in increased activity of CFTR protein] (PMID 12529251)
- Primaquine binds to and results in decreased activity of CYP1A1 protein (PMID 11259546)
